Organism: Homo sapiens
Source: scConnect, family

Members (6):
- LPAR1, LPAR2, LPAR3, LPAR4, LPAR5, LPAR6

Category: Lysophospholipid (LPA) receptors